Reaction: (Z)-phenylacetaldehyde oxime + CO2 + 2 NADP(+) + 3 H2O = 2 H(+) + 2 O2 + 2 NADPH + L-phenylalanine
Mass and charge balanced.
Compounds:
- (Z)-phenylacetaldehyde oxime (MNXM1108059; chebi:50723), C8H9NO, charge 0, SMILES O/N=C\CC1=CC=CC=C1
- CO2 (MNXM13; chebi:16526), CO2, charge 0, SMILES O=C=O
- NADP(+) (MNXM5; chebi:58349), C21H25N7O17P3, charge -3, SMILES NC(=O)C1=CC=C[N+]([C@@H]2O[C@H](COP(=O)([O-])OP(=O)([O-])OC[C@H]3O[C@@H](N4C=NC5=C4N=CN=C5N)[C@H](OP(=O)([O-])[O-])[C@@H]3O)[C@@H](O)[C@H]2O)=C1
- H2O (WATER; mnx:WATER), H2O, charge 0, SMILES [H]O[H]
- H(+) (MNXM1; mnx:PROTON), H, charge 1, SMILES [H+]
- O2 (MNXM735438; chebi:15379), O2, charge 0, SMILES O=O
- NADPH (MNXM738702; chebi:57783), C21H26N7O17P3, charge -4, SMILES NC(=O)C1=CN([C@@H]2O[C@H](COP(=O)([O-])OP(=O)([O-])OC[C@H]3O[C@@H](N4C=NC5=C4N=CN=C5N)[C@H](OP(=O)([O-])[O-])[C@@H]3O)[C@@H](O)[C@H]2O)C=CC1
- L-phenylalanine (MNXM741664; chebi:58095), C9H11NO2, charge 0, SMILES [NH3+][C@@H](CC1=CC=CC=C1)C(=O)[O-]

The same reaction in each source database:
- ModelSEED: 2 NADPH + 2 O2 + L-Phenylalanine + 2 H+ = 3 H2O + 2 NADP + CO2 + (Z)-Phenylacetaldehyde oxime

Names: L-phenylalanine,NADPH:oxygen oxidoreductase (N-hydroxylating, decarboxylating); R08652
EC numbers: 1.14.13.124 (Transferred entry: 1.14.14.40)
Source identifiers: ModelSEED rxn14209
MetaNetX MNXR191828
